An enzyme

[Reaction]
- (2E,6E)-farnesyl diphosphate = bicyclogermacrene + diphosphate

[Reactions in KEGG]
- trans,trans-Farnesyl diphosphate <=> Bicyclogermacrene + Diphosphate (R09900)

[Substrates]
- (2E,6E)-farnesyl diphosphate

[Products]
- bicyclogermacrene; diphosphate

This enzyme is bicyclogermacrene synthase.
EC 4.2.3.100
Class: Lyases > Carbon-oxygen lyases > Acting on phosphates
Systematic name: (2E,6E)-farnesyl-diphosphate diphosphate-lyase (bicyclogermacrene-forming)
Also called: Ov-TPS4

[Comment]
- The enzyme from oregano (Origanum vulgare) gives mainly bicyclogermacrene with Mn2+ as a cofactor. With Mg2+ a more complex mixture is produced.

[Orthologs]
- bicyclogermacrene synthase (TPS4, K21980)

[History]
- EC 4.2.3.100 created 2012

[References]
- Crocoll C et al. Terpene synthases of oregano (Origanum vulgare L.) and their roles in the pathway and regulation of terpene biosynthesis. Plant Mol Biol 73:587-603 (2010) PMID:20419468
